superpathway of Allium flavor precursors

Organisms with evidence: Allioideae
Source: PlantCyc 17.0

Steps:
[propanethial S-oxide biosynthesis]
1. glutathione + methylacrylyl-CoA + H2O => 2-(glutathion-S-yl)-2-carboxypropane + coenzyme A + H+ (EC 4.4.1; RXN-16193)
   no enzyme is linked to this step in the database
2. 2-(glutathion-S-yl)-2-carboxypropane + H2O => γ-L-glutamyl-(S)-2-carboxypropyl-L-cysteine + glycine (EC 3.4.16; RXN-16192)
   no enzyme is linked to this step in the database
3. γ-L-glutamyl-(S)-2-carboxypropyl-L-cysteine => γ-L-glutamyl-(S)-trans-1-propenyl-L-cysteine + formate (EC 4.1.99; RXN-16191)
   no enzyme is linked to this step in the database
4. γ-L-glutamyl-(S)-trans-1-propenyl-L-cysteine + H2O => L-glutamate + S-trans-1-propenyl-L-cysteine (EC 3.4.11.7; RXN-16190)
   no enzyme is linked to this step in the database
5. S-trans-1-propenyl-L-cysteine + dioxygen + H2O => (+)-trans-isoalliin + hydrogen peroxide (EC 1.8.3; RXN-8910)
   enzyme: isoalliin oxidase [Allioideae], gene not recorded. Note: The oxidationof S-allyl-L-cysteine to isoalliin was examined with callus tissue of Allium cepa bulbs. The enzymatic degradation and isomer formation was analyzed and shown to be (+)S-allyl-L-cysteine sulfoxide and no (-)S-allyl-L-cysteine sulfoxide was formed in the cells. The presence of a specific oxidase in the cells is suggested but its remains to be confirmed.
   enzyme: oxidase [Allium cepa], encoded by oxidase. Note: The oxidationof S-allyl-L-cysteine to alliin was examined with callus tissue of Allium cepa bulbs. The enzymatic degradation and isomer formation was analyzed and shown to be (+)S-allyl-L-cysteine sulfoxide and no (-)S-allyl-L-cysteine sulfoxide was formed in the cells. The presence of a specific oxidase in the cells is suggested but its remains to be confirmed.
6. (+)-trans-isoalliin => (E)-prop-1-en-1-SO-peroxol + 2-aminoprop-2-enoate + H+ (EC 4.4.1.4; RXN-8909)
   enzyme: cysteine sulfoxide lyase [Allium cepa], encoded by cysteine sulfoxide lyase; evidence: PMID 10759524. Note: A cDNA clone was isolated from onion Allium cepa root. The cDNA was recombinantly expressed and the molecular weight of the protein was detrmined at 56.5 kDa. The protein was shown to have both cysteine lyase as well as cysteine sulfoxide lyase activities. The protein catalyzed the conversion of sulfoxides substrates methiin, ethiin and propiin as well as L-cysteine and S-methyl-L-cysteine, unlike other alliinases from Allium which are inactive against L-cysteine.
   enzyme: alliin lyase [Allium cepa], encoded by ALLACA1; evidence: PMID 1385120. Note: A cDNA clone was isolated from the onion Allium cepa bulbs. The cDNA encodes a 1442-bp open reading frame which contains the information for the mature allinase and the signal peptide. The molecular weight of the protein was determined at 54.8 kDa and the protein was shown to catalyze the conversion of (+)-trans-isoalliin to (E)-prop-1-en-1-SO-peroxol. The protein has a fifth glycosylation site at position 308 of its sequence, in addition to the usual 4 glycosylation sites that other allinases contain.
7. 2 (E)-prop-1-en-1-SO-peroxol => thiosulfinate + H2O (RXN-8912; spontaneous)
8. (E)-prop-1-en-1-SO-peroxol => (Z)-propanethial oxide (EC 5.3.99.12; RXN-8911)
   enzyme: lachrymatory factor synthase [Allium cepa], encoded by lfs; evidence: PMID 12384686. Note: A cDNA clone isolated from onion Allium cepa bulbs. The cDNA was recombinantly expressed in E. coli and the molecular weight of the protein was determined at 19.0 kDa. The protein was shown to catalyze the conversion of (E)-prop-1-en-1-SO-peroxol into the (Z)-propanethial oxide lachrymatory factor.
   follows step 6
9. 2-aminoprop-2-enoate + H2O => pyruvate + ammonium (RXN-8899; spontaneous)
[ethiin metabolism]
10. O-acetyl-L-serine + ethanethiol => S-ethyl-L-cysteine + acetate + H+ (RXN-8919)
   no enzyme is linked to this step in the database
11. S-ethyl-L-cysteine + dioxygen + H2O => ethiin + hydrogen peroxide (EC 1.8.3; RXN-8915)
   enzyme: oxidase [Allium cepa], encoded by oxidase. Note: The oxidationof S-allyl-L-cysteine to alliin was examined with callus tissue of Allium cepa bulbs. The enzymatic degradation and isomer formation was analyzed and shown to be (+)S-allyl-L-cysteine sulfoxide and no (-)S-allyl-L-cysteine sulfoxide was formed in the cells. The presence of a specific oxidase in the cells is suggested but its remains to be confirmed.
   enzyme: ethiin oxidase [Allium cepa], gene not recorded. Note: The oxidationof S-allyl-L-cysteine to ethiin was examined with callus tissue of Allium cepa bulbs. The enzymatic degradation and isomer formation was analyzed and shown to be (+)S-allyl-L-cysteine sulfoxide and no (-)S-allyl-L-cysteine sulfoxide was formed in the cells. The presence of a specific oxidase in the cells is suggested but its remains to be confirmed.
12. ethiin => ethylsulfenate + 2-aminoprop-2-enoate + H+ (EC 4.4.1.4; RXN-8916)
   enzyme: S-alk(en)-L-cysteine sulfoxide lyase [Allium tuberosum], encoded by alliinase; inhibited by hydroxylamine; evidence: PMID 9799098. Note: A cDNA clone was isolated from shoots of Chinese chive Allium tuberosum. The cDNA was recombinantly expressed in E.coli and yeast as a catalytically active form. The molecular weight of the protein was determined at 54.0 kDa and it was shown to catalyze the conversion of S-alkenyl-L-cysteine sulfoxide to volatile odorous sulfur containing metabolites of Allium species.
   enzyme: cysteine sulfoxide lyase [Allium cepa], encoded by cysteine sulfoxide lyase; evidence: PMID 10759524. Note: A cDNA clone was isolated from onion Allium cepa root. The cDNA was recombinantly expressed and the molecular weight of the protein was detrmined at 56.5 kDa. The protein was shown to have both cysteine lyase as well as cysteine sulfoxide lyase activities. The protein catalyzed the conversion of sulfoxides substrates methiin, ethiin and propiin as well as L-cysteine and S-methyl-L-cysteine, unlike other alliinases from Allium which are inactive against L-cysteine.
13. 2 ethylsulfenate => diethyl thiosulfinate + H2O (RXN-16200; spontaneous)
[alliin metabolism]
14. 2-(glutathion-S-yl)-2-carboxypropane + an oxidized electron carrier + H+ => 2-(glutathion-S-yl)-propene + CO2 + a reduced two electron carrier (EC 4.1.1; RXN-16198)
   no enzyme is linked to this step in the database
   follows step 1
15. 2-(glutathion-S-yl)-propene + H2O => γ-L-glutamyl-[(S)-allyl]-L-cysteine + glycine (EC 3.4.16; RXN-16195)
   no enzyme is linked to this step in the database
16. γ-L-glutamyl-[(S)-allyl]-L-cysteine + H2O => L-glutamate + S-allyl-L-cysteine (EC 3.4.11.7; RXN-16194)
   no enzyme is linked to this step in the database
17. S-allyl-L-cysteine + dioxygen + NADPH + H+ => alliin + H2O + NADP+ (EC 1.14.13; RXN-8905)
   enzyme: oxidase [Allium sativum], encoded by oxidase. Note: The oxidationof S-allyl-L-cysteine to alliin was examined with callus tissue of Allium cepa bulbs. The enzymatic degradation and isomer formation was analyzed and shown to be (+)S-allyl-Lcysteine sulfoxide and no (-)S-allyl-L-cysteine sulfoxide was formed in the cells. The presence of a specific oxidase in the cells is suggested but its remains to be confirmed.
   enzyme: oxidase [Allium cepa], encoded by oxidase. Note: The oxidationof S-allyl-L-cysteine to alliin was examined with callus tissue of Allium cepa bulbs. The enzymatic degradation and isomer formation was analyzed and shown to be (+)S-allyl-L-cysteine sulfoxide and no (-)S-allyl-L-cysteine sulfoxide was formed in the cells. The presence of a specific oxidase in the cells is suggested but its remains to be confirmed.
18. alliin => allylsulfenate + 2-aminoprop-2-enoate (EC 4.4.1.4; RXN-8898)
   enzyme: alliin lyase [Allium cepa], encoded by ALLASA1; evidence: PMID 1385120. Note: A cDNA clone was isolated from shallot Allium cepa shoots. The cDNA was recombinantly expressed in E.coli and the molecular weight of the protein was determined at 51.2 kDa. The protein was shown to catalyze the synthesis fo allicin.
   enzyme: alliin lyase [Allium sativum], encoded by G-10276; evidence: PMID 17174334, 7979352. Note: Even though the degradation of allium organosulfur compounds occurs mainly in bulbs, the garlic allinase enzyme has been purified from leaves as well as bulbs. The enzyme from Allium sativum (garlic) was purified to homogeneity. The molecular weight of the protein was determined at 90 kDa. After SDS-PAGE the alliinase subunit molecular weight was 51.4 kDa indicating a homodimeric protein. Allinases require pyridoxal 5'-phosphate as a cofactor. Following cofactor binding the enzyme was able to convert alliin to allylsulfenate, Using amino acid sequence from the purified protein, a cDNA clone was isolated from a garlic bulb library. The cDNA was recombinantly expressed in Xenopus oocytes, yielding a 50 kDa protein interacting with alliinase antibodies. The gene was strongly expressed in bulbs, with lower expression in leaves and none in the roots.
19. allylsulfenate => allicin + H2O (RXN-8900; spontaneous)
20. allicin => thioacrolein + allylsulfenate (RXN-8901; spontaneous)
21. thioacrolein => 2-vinyl-[4H]-1,3-dithin (RXN-16197)
   no enzyme is linked to this step in the database
22. thioacrolein => 3-vinyl-[4H]-1,2-dithin (RXN-8902; spontaneous)
   follows step 20

Genes (7): oxidase, cysteine sulfoxide lyase, ALLACA1, lfs, alliinase, ALLASA1, G-10276

Identifier: PWY-6176
Pathway class: Sulfur-Containing Secondary Compound Biosynthesis
Sub-pathways: propanethial S-oxide biosynthesis; ethiin metabolism; alliin metabolism
Expected taxonomic range: cellular organisms
References: PMID 9799098, 16010345, 1385120, 17174334, 15234988, 15652575

Summary:
Plants belonging to Allioideae, have been valued both for flavor and medicinal purposes through out the world. Uncrushed whole garlic bulbs contain cysteine sulfoxides and γ-glutamylcysteines as the major organosulfur compounds, in equal amounts. The odorless non protein alliin is the substrate which is acted upon by the allinase enzyme [PMID 1385120]. In garlic, the enzyme and substrate are compartmentalized in the bundle sheaths of the clove and cell cytoplasm respectively [PMID 17174334]. The characteristic pungent odor is emitted only when the tissue is crushed and the enzyme binds to the substrate. The degradation of allium organosulphur compounds occurs mainly in bulbs and the allinase enzyme has been purified from bulbs as well as leaves and also from a number of other plants including Acacia and Brassicaceae members [PMID 1385120]. Allinases are now reported from a wide variety of organisms including bacteria and fungi. The variety and composition of organosulfur compounds in Allium is explained by the kinetics of cysteine sulfoxide hydrolysis and the reactivity of the initial sulfenic acids [PMID 16010345]. The allinase of Allium sativum accumulates S-alkyl and S-2-propenyl (allyl) derivatives but not S-1-propenyl derivative [PMID 9799098]. Allinases require pyridoxal 5'-phosphate as a cofactor, after binding alliin it is converted to allylsulfenate [PMID 17174334], which reacts spontaneously to form allicin, a parent compound of a number of other sulfur-containing compounds such as thiosulfinates, allyl sulfides, dithiines and ajoenes [PMID 17174334]. The biosynthesis of the flavor precursor alliin is still not completely understood [PMID 15234988] although, there are proposed pathways with partial experimental proof. Hence, currently only the degradation of the alliin [PMID 15652575] is shown here. This superpathway includes all the different alliin degradtion.
